1-(3-trifluoromethylphenyl)piperazine
Rattus norvegicus, Comparative Toxicogenomics Database, MeSH C018406

1-(3-trifluoromethylphenyl)piperazine results in increased expression of mRNA:
- Acat2, Cyp51, Fads1, Fasn, Fdft1, Fdps, Gpnmb, Hmgcr, Hmgcs1, Idi1, Msmo1, Pcsk9, Rragd, Sqle (PMID 26821219)

1-(3-trifluoromethylphenyl)piperazine results in decreased expression of mRNA:
- Bhmt, Cyp8b1, Sult2a6 (PMID 26821219)

Effects on cell and tissue processes:
- 1-(3-trifluoromethylphenyl)piperazine results in decreased ATP biosynthetic process, in Heart, Cell Line (PMID 24968061)
- 1-(3-trifluoromethylphenyl)piperazine results in decreased cell population proliferation, in Heart, Cell Line (PMID 24968061)
- 1-(3-trifluoromethylphenyl)piperazine affects regulation of cytosolic calcium ion concentration, in Heart, Cell Line (PMID 24968061)
- 1-(3-trifluoromethylphenyl)piperazine affects regulation of mitochondrial membrane potential, in Heart, Cell Line (PMID 24968061)
